# S-adenosyl-L-methionine:dTDP-L-rhamnose 3'-O-methyltransferase
KEGG reaction R11469

## Equation
S-Adenosyl-L-methionine + dTDP-L-rhamnose <=> S-Adenosyl-L-homocysteine + dTDP-3-O-methyl-beta-L-rhamnose

## Compounds
* S-Adenosyl-L-methionine (C00019, C15H22N6O5S)
* S-Adenosyl-L-homocysteine (C00021, C14H20N6O5S)
* dTDP-L-rhamnose (C03319, C16H26N2O15P2)
* dTDP-3-O-methyl-beta-L-rhamnose (C21350, C17H28N2O15P2)

## Substrate-product pairs
* dTDP-L-rhamnose / dTDP-3-O-methyl-beta-L-rhamnose (RC00466)

## Pathways
* Polyketide sugar unit biosynthesis (map00523)
* Biosynthesis of secondary metabolites (map01110)

## Enzymes
* (EC 2.1.1.-)

## Orthologs
* dTDP-rhamnose C3-O-methyltransferase (calS11, K21325)
